Gm2a, GM2 ganglioside activator (Rattus norvegicus)

Lipid-related gene in the LIPID MAPS Proteome Database (LMP012996). Gene ID 282838. UniProt Q6IN37.

Alternate names: ganglioside GM2 activator; GM2 ganglioside activator protein;
Map Location: 10q22
Summary: mouse homolog is involved in sphingolipid metabolism [RGD, Feb 2006]
KEGG pathways: Lysosome
Reactome pathways: Glycosphingolipid metabolism; Metabolism; Metabolism of lipids and lipoproteins; Sphingolipid metabolism
GO function: beta-N-acetylhexosaminidase activity (IEA); lipid binding (IC); lipid transporter activity (IDA); phospholipase activator activity (IDA)
GO process: ganglioside catabolic process (IEA); ganglioside metabolic process (IDA); learning or memory (IEA); lipid storage (IEA); lipid transport (IDA); neuromuscular process controlling balance (IEA); oligosaccharide catabolic process (IEA); positive regulation of hydrolase activity (IDA)
GO component: apical cortex (IDA); cytoplasm (IDA); cytoplasmic side of plasma membrane (IDA); extracellular vesicular exosome (IEA); lysosome (IDA); mitochondrion (IEA)
Domains: Ganglioside GM2 activator; MD-2-related lipid-recognition domain